A drug

## Properties
* Formula: C10H24N2O2
* Exact mass: 204.1838
* Mol weight: 204.31

## Efficacy
* Antibacterial (tuberculostatic), Arabinosyltransferase inhibitor

## Targets
* arabinosyltransferase

## Class
* Antibacterial
* DG01966  Antitubercular

The drug described above: Ethambutol (INN)
KEGG drug D07925
Also called: Servambutol (TN)

## Classification
* Anatomical Therapeutic Chemical (ATC) classification > J ANTIINFECTIVES FOR SYSTEMIC USE > J04 ANTIMYCOBACTERIALS > J04A DRUGS FOR TREATMENT OF TUBERCULOSIS > J04AK Other drugs for treatment of tuberculosis > J04AK02 Ethambutol
* Drug groups > Antibacterial > DG01966  Antitubercular > DG00643  Ethambutol
* Antimicrobials > Antibacterials > Other antibacterials > Arabinosyltransferase inhibitor

## Comment
* Same as: C06984
* ATC code: J04AK02
* Chemical structure group: DG00643
* Product (DG00643): D00878<JP/US>

## Cross-references
* CAS: 74-55-5
* PubChem: 96024620
* PDB-CCD: 95E[PDBj]
* LigandBox: D07925
* NIKKAJI: J5.261B
